PDXDC2P (Homo sapiens): relations recorded in Comparative Toxicogenomics Database
This database curates links between chemicals and genes. Its gene-to-gene pairs are inferred by rule, often only because both genes are linked to the same chemical, so the cited papers may not show a direct effect.

PDXDC2P has its expression controlled by INS [PMID 28628672].
PDXDC2P is affected by 3-isobutyl-1-methyl-7H-xanthine [PMID 28628672]; 4,4'-sulfonyldiphenol [PMID 28628672]; N,N-diethyl-m-toluamide [PMID 28991164]; aflatoxin B1 [PMID 30157460]; bisphenol A [PMID 28628672]; bisphenol F [PMID 28628672]; dexamethasone [PMID 28628672]; fipronil [PMID 28991164]; gold molecular entity [PMID 34973136]; indometacin [PMID 28628672]; tris(2-butoxyethyl) phosphate [PMID 29024780]; valproic acid [PMID 29154799].